Regulated operon: yydK
Organism: Bacillus subtilis 168
Source: DBTBS 4.1

Genes
Genes Synonyms Direction Genome position Function COG ID
yydK
+ 4123193..4123903 COG2188K

Operon evidence: Northern blotting; upstream and downstream genes are on the opposite strand
Reference: BSORF

Promoters

No Data

Terminator

Terminator sequence Absolute position Position from stop codon Free energy [kcal/mol] Downstream of
AATCCAATGAACTACTTTATCGTATTCATTATCTTTTTCCTCTTTGTA
     >>>>>>>>>>      <<<<<<<<<
4124023..4124047
120..144
-7.6
yydK
